Pathway figure: The phenylpropane pathway
Paper: Metabolic and molecular analysis of nonuniform anthocyanin pigmentation in tomato fruit under high light. Yanjie Zhang, et al. Hortic Res. 2019;6:56. PMC6510810, Fig. 1
Automatic matches of the figure's words to Homo sapiens gene names (unchecked): GSTO2, GSTA1, GSTK1, GSTA5, GSTT2, GSTZ1, GSTA4, GSTT2B, GSTA2, GSTA3, GSTM1, GSTM5, GSTP1, LYST, GSTM2, GSTM3, GSTM4, GSTO1

Caption: Schematic representation of the phenylpropane pathway
